MMP2: innate immunity interactions
Curated in InnateDB. Organism: Homo sapiens.

CCL7 interacts with MMP2 (physical association). two hybrid, PMID 10947989; affinity chromatography technology, PMID 10947989
Cleavage reaction involving LGALS3 and MMP2 (protein cleavage; MMP2 as enzyme, LGALS3 as enzyme target). protease assay, PMID 7947821